Cyfip2 (MGI:MGI:1924134)
GO-CAM causal activity model. Organism: Mus musculus.

Other statements:
- Cyfip2 (located in cytoplasm) [sequence orthology: PMID 11438699]
- Cyfip2 (located in synapse) [sequence orthology: PMID 11438699]